sodium arsenate
Hypophthalmichthys nobilis, Comparative Toxicogenomics Database, MeSH C009277

Sodium arsenate results in decreased expression of mRNA:
- THRAA, THRB (PMID 26513566)

Effects on cell and tissue processes:
- sodium arsenate results in increased positive regulation of thyroid hormone generation, in Tissues (PMID 26513566)
- [sodium arsenate results in increased positive regulation of thyroid hormone generation] which results in increased abundance of Thyroxine, in Tissues (PMID 26513566)
